SynGO synapse annotation of Stx6
GO-CAM causal activity model. Organism: Rattus norvegicus.
Rationale: Fig. 5: In this study, Rizzoli et al show, using an in-vitro fusion assay, that the ATP-dependent fusion between neuronal endocytic vesicles and PC12-derived acceptor membranes is inhibited by recombinant endosomal proteins, such as syntaxin 6, syntaxin 13 and VAMP4. To further prove the specific involvement of endosomal SNAREs in the fusion reaction, the authors incubate neuronal and PC12 organelles with bacterial toxins (botulinum C1 and tetanus toxin), which cleave exocytotic SNAREs (synaptobrevin 2 and syntaxin 1, verified by Western blotting), but do not inhibit the reaction. Thus, the results suggest that syntaxin 6, syntaxin 13 and vamp4 are the endosomal SNAREs required for the fusion of SVs to early endosomes.. Experimental description: Neuronal organelles used int he study were prepared fro rat brains, as stated in M&M: Synaptic vesicles were prepared as described (21). Synaptosomes were prepared from adult rats by discontinuous Ficoll gradient centrifugation (44). -Species origin of syntaxin-6 is not stated clearly: Syntaxin 6 (1-232) pGEX complementary DNA was provided by R.H. Scheller (San Francisco).

Annotated activities:
1. activity of Stx6 [PMID 17004320]
   part of: synaptic vesicle to endosome fusion (occurs in brain) [PMID 17004320]

Gene products: Stx6